Organism: Homo sapiens
Source: Almen2009, classes

Members (33):
1. CD207, CD248, CD69, CD72, CLEC10A, CLEC12A, CLEC12B, CLEC17A, CLEC1A, CLEC1B, CLEC2D, CLEC2L, CLEC4A, CLEC4C, CLEC4D, CLEC4E, CLEC4G, CLEC4M, CLEC5A, CLEC6A, CLEC7A, CLEC9A, CLECL1P, DGCR2, KLRB1, KLRC1, KLRC3, KLRD1, KLRF1, KLRG1, KLRG2, LAYN, OLR1

Category: Class_E;SCAR